Short QT syndrome
KEGG disease H00725
Category: Cardiovascular disease

Short QT syndrome (SQTS) is a cardiovascular disorder resulting from mutations in cardiac ion channels. The mutation of genes (KCNH2, KCNQ1, and KCNJ2) encoding for cardiac potassium channels plays a central role in SQTS. SQTS is characterized by constantly short QT interval associated with atrial fibrillation, syncopal episodes, and sudden cardiac death. The implantable cardioverter defibrillator (ICD) therapy in patients with a short QT syndrome has an increased risk due to possible T wave oversensing.

Genes:
  (SQT1) KCNH2 (potassium voltage-gated channel subfamily H member 2)
  (SQT2) KCNQ1 (potassium voltage-gated channel subfamily Q member 1)
  (SQT3) KCNJ2 (potassium inwardly rectifying channel subfamily J member 2)
  (SQT7) SLC4A3 (solute carrier family 4 member 3)

Classification:
  Human diseases in ICD-11 classification > 11 Diseases of the circulatory system > Cardiac arrhythmia > BC65  Cardiac arrhythmia associated with genetic disorder

Cross-references:
  ICD-11: BC65.2
  MeSH: C566506 C566505 C566504
  OMIM: 609620 609621 609622 620231

References:
  Schimpf R et al. Short QT syndrome. Cardiovasc Res 67:357-66 (2005) doi:10.1016/j.cardiores.2005.03.026
  Zareba W and Cygankiewicz I. Long QT syndrome and short QT syndrome. Prog Cardiovasc Dis 51:264-78 (2008) doi:10.1016/j.pcad.2008.10.006
  Crotti L et al. Congenital short QT syndrome. Indian Pacing Electrophysiol J 10:86-95 (2010)
  Brugada R et al. Sudden death associated with short-QT syndrome linked to mutations in HERG. Circulation 109:30-5 (2004) PMID:14676148 [SQT1]
  Bellocq C et al. Mutation in the KCNQ1 gene leading to the short QT-interval syndrome. Circulation 109:2394-7 (2004) PMID:15159330 [SQT2]
  Priori SG et al. A novel form of short QT syndrome (SQT3) is caused by a mutation in the KCNJ2 gene. Circ Res 96:800-7 (2005) PMID:15761194 [SQT3]
  Thorsen K et al. Loss-of-activity-mutation in the cardiac chloride-bicarbonate exchanger AE3 causes short QT syndrome. Nat Commun 8:1696 (2017) PMID:29167417 [SQT7]
